microRNA: hsa-miR-4540
Species: Mus musculus
Database: miRTarBase
Content: experimentally tested microRNA to target interactions; genes are those of the organism named

Weak evidence from HITS-CLIP聽, PMID 24038734 (1):
Ablim1
